Curated chemical-gene interactions, Comparative Toxicogenomics Database
Organism: Mus musculus

The compound results in increased expression of mRNA:
- Acadl, Hk1, Pdk1, Slc2a4 (PMID 32389661)

The compound results in decreased expression of mRNA:
- Acadm, Cpt1b, Cpt1c, Ppargc1a (PMID 32389661)

The compound affects the expression of mRNA:
- Acadvl, Acox1, Ppara, Slc5a2 (PMID 32389661)

Effects on cell and tissue processes:
- [the compound results in increased response to psychosocial stress] which affects behavior (PMID 32389661)
- the compound results in increased host-mediated regulation of intestinal microbiota composition (PMID 32389661)
- the compound results in decreased locomotory exploration behavior (PMID 32389661)
- the compound results in increased response to psychosocial stress (PMID 32389661)

Compound: 3-(2,2,2-trimethylhydrazine)propionate (MeSH C050147)
